The Gap Junction-forming Connexin (Connexin) Family (TC 1.A.24)

Transporter Classification Database family. Class 1: Channels/Pores; subclass 1.A: α-Type Channels. Superfamily: Tetraspan Junctional Complex Protein or MARVEL (4JC) Superfamily. 21 transport systems.

1.A.24.1.1  Connexin 43 (gap junction α-1 protein), CX43 encoded by the GJA1 gene (transports ATP, ADP and AMP better than CX32 does; Goldberg et al., 2002). Hemichannels mediate efflux of glutathione, glutamate and other amino acids as well as ATP (Stridh et al., 2008; Kang et al., 2008). CX43 has a half life of ~3 h due to ubiquitination and lysosomal and proteasomal degradation (Leithe and Rivedal, 2007). Cx43 and Cx46 regulate each other's expression and turnover in a reciprocal manner in addition to their conventional roles as gap junction proteins in lens cells (Banerjee et al., 2011). A mutant form of Connexin 43 causes Oculodentodigital dysplasia (Gabriel et al., 2011). Suppressing the function of Cx43 promotes expression of wound healing-associated genes and hibitits scarring (Tarzemany et al. 2015). Channel conductance and size selectivity are largely determined by pore diameter, whereas charge selectivity results from the amino-terminal domains; transitions between fully open and (multiple) closed states involves global changes in structure of the pore-forming domains (Ek Vitorín et al. 2016). The human Cx43 orthologue is almost identical to the rat protein. It may mediate resistance against the parkinsonian toxin, 1-methyl-4-phenylpyridine (MPP+) which induces apoptosis in neuroblastoma cells by modulating mitochondrial apoptosis (Kim et al. 2016). Dopamine neurons may be the target of MPP+ and play a role in Parkinson's disease. In humans, Cx43 plays roles in the development of the central nervous system and in the progression of glioma (Wang et al. 2017). It interacts with and is regulated by many proteins including NOV (CCN3, IGFBP9; P48745) (Giepmans 2006). Cx43 plays roles in intercellular communication mediated by extracellular vesicles, tunnelling nanotubes and gap junctions (Ribeiro-Rodrigues et al. 2017). Phosphorylation of Cx43 leads to astrocytic coupling and apoptosis, and ultimately, to vascular regeneration in retinal ischemia. Paxillin (Pxn; 591 aas; P49023), a cytoskeletal protein involved in focal adhesion, leads to changes in connexin 43 by direct protein-protein binding, thereby influencing osteocyte gap junction elongation (Zhang et al. 2018). Regulation of Cx43 abundance involves transcriptional/post-transcriptional and translational/post-translational mechanisms that are modulated by an interplay between TGF-beta isoforms and PGE2, IL-1beta, TNF-alpha and IFN-gamma (Cheng et al. 2018). In the developing fetal human kidney, cytoplasmic expression of Cx36 was localized to nephrons in different developmental stages, glomerular vessels and collecting ducts, and of Cx43 was localized to the endothelium of glomerular and peritubular vessels, as well as to the epithelium of the proximal tubules (Ráduly et al. 2019). Mutations in the gap junction protein α1 (GPA1) gene cause oculodentodigital dysplasia (Pace et al. 2019). Expression of connexin 43 is elevated in atypical fibroxanthoma cells (Fernandez-Flores et al. 2020). Astrocytic connexin43 channels are candidate targets in epilepsy treatment (Walrave et al. 2020). Cx43 plays roles in physiological functions such as regulating cell growth, differentiation, and maintaining tissue homeostasis (Sha et al. 2020). Amyloid-beta (TC# 1.C.50) regulates connexin 43 trafficking in cultured primary astrocytes (Maulik et al. 2020). Gap junction protein Cx43 plays a role in regulating cellular function and paracrine effects of smooth muscle progenitor cells (Tien (田婷怡) et al. 2021). A serine residues in the connexin43 carboxyl tail is important for B-cell antigen receptor-mediated spreading of B-lymphocytes (Pournia et al. 2020). Connexin 43 plays an antagonistic role in the development of primary bone tumors as a tumor suppressor and also as a tumor promoter (Talbot et al. 2020). Retinal astrocytes abundantly express Cx43 that forms gap junction (GJ) channels and unopposed hemichannels, and Cx43 is upregulated in retinal injuries. Astrocytic Cx43 plays a role in retinal ganglion cell (RGC) loss associated with injury (Toychiev et al. 2021). Screens for inhibitors of Cx43 hemichannel function have revealed several candidates (Soleilhac et al. 2021). The dodecameric channel is formed by the end-to-end docking of two hexameric connexons, each comprised of 24 transmembrane alpha-helices (Cheng et al. 2019). Cx43 appears to be involved in the tumorigenesis of most pituitary adenomas and have a potential therapeutic value for pituitary tumor therapy (Nunes et al. 2022). Yang et al. 2023 provided an updated understanding of connexin hemichannels and pannexin channels in response to multiple extrinsic stressors and how these activated channels and their permeable messengers participate in toxicological pathways and processes, including inflammation, oxidative damage and intracellular calcium imbalance (Yang et al. 2023). Remodeled connexin 43 hemichannels alter cardiac excitability and promote arrhythmias (Lillo et al. 2023). Insulin docking within the open hemichannel of connexin 43 may reduce risk of amyotrophic lateral sclerosis (Lehrer and Rheinstein 2023). A truncated isoform of Connexin43 caps actin to organize forward delivery of full-length Connexin43 (Baum et al. 2025). Cx43 is abundantly expressed in various types of human cells. Cx43, encoded by the gap junction protein alpha 1 (GJA1) gene, assembles into a hexameric structure in the Golgi apparatus and translocates to the plasma membrane to form hemichannels (Hcs), which pair with those of the cells in contact with each other and form gap junction intercellular communication (GJIC) (Xiong et al. 2024). Cx43 mimetic peptides have been tested for the treatment of different retinal pathologies (Domenech-Bendaña et al. 2025).
Example: CX43 of Rattus norvegicus [Animals]
Substrates: glutamate(2-), glutathione, amino acid, adenosine 5'-monophosphate, ADP, ATP
Protein: Gja1 (P08050) - Gap junction alpha-1 protein - Rattus norvegicus (Rat) - 4 TMS - Cell membrane / Multi-pass membrane protein
Structures: 1R5S, 3CYY, 2N8T
PMIDs: 2826492, 1852114, 15489334, 2987225, 1652440, 1651718, 1371548, 12417300
Pfam: PF00029, PF03508, PF10582

1.A.24.1.2  Connexin 32 (gap junction β1-protein), CX32 (transports adenosine better than CX43 does; Goldberg et al., 2002). The carboxyl tail regulates gap junction assembly (Katoch et al. 2015). The modeled channel pore-facing regions of TMSs 1 and 2 were highly sensitive to tryptophan substitution while lipid-facing regions of TMSs 3 and 4 were variably tolerant. Residues facing a putative intracellular water pocket (the IC pocket) were also sensitive. Interactions important for voltage gating occurred mainly in the mid-region of the channel in TMS 1. TMS 1 of Cx43 was scanned revealing similar but not identical sensitivities (Brennan et al. 2015). Single point mutations in Cx32, which cause Charcot-Marie-Tooth disease, causes failure in membrane integration, transport defects and rapid degradation. Multiple chaperones detect and remedy this aberrant behavior including the ER-membrane complex (EMC) which helps insert low-hydrophobicity TMSs (Coelho et al. 2019). If they fail to integrate, they are recognized by the ER-lumenal chaperone BiP. Ultimately, the E3 ligase gp78 ubiquitinates Cx32, targeting it for degradation. Thus, cells use a coordinated system of chaperones for membrane protein biogenesis. Dileucine-like motifs in the C-terminal tail of connexin32 control its endocytosis and assembly into gap junctions (Ray et al. 2018).
Example: CX32 of Rattus norvegicus [Animals]
Substrates: molecule
Protein: Gjb1 (P08033) - Gap junction beta-1 protein - Rattus norvegicus (Rat) - 4 TMS - Cell membrane / Multi-pass membrane protein
PMIDs: 3013898, 15489334, 3017758, 2987225, 2852976, 3034905, 1667015
Pfam: PF00029, PF10582

1.A.24.1.3  Heteromeric connexin (Cx)32/Cx26; (CxB2, GJβ2, GJB2) (transports cAMP, cGMP and all inositol phosphates with 1-4 esterified phosphate groups (homomeric Cx26(β2) or homomeric Cx32 do not transport the inositol phosphates as well) (Ayad et al., 2006). The GJB2 gene encodes connexin 26, the protein involved in cell-cell attachment in many tissues. GJB2 mutations cause autosomal recessive (DFNB1) and sometimes dominant (DFNA3) non-syndromic sensorineural hearing loss as well as various skin disease phenotypes (Iossa et al., 2011; Tian et al. 2022). TMS1 regulates oligomerization and function (Jara et al., 2012). The carboxyl tail pg Cx32 regulates gap junction assembly (Katoch et al. 2015). In Cx46, neutralization of negative charges or addition of positive charge in the Cx26 equivalent region reduced the slow gate voltage dependence. In Cx50 the addition of a glutamate in the same region decreased the voltage dependence and the neutralization of a negative charge increased it. Thus, the charges at the end of TMS1 are part of the slow gate voltage sensor in Cxs. The fact that Cx42, which has no charge in this region, still presents voltage dependent slow gating suggests that charges still unidentified also contribute to the slow gate voltage sensitivity (Pinto et al. 2016). Syndromic deafness mutations at Asn14 alter the open stability of Cx26 hemichannels (Sanchez et al. 2016). The Leu89Pro substitution in the second TMS of CX32 disrupts the trafficking of the protein, inhibiting the assembly of CX32 gap junctions, which in turn may result in peripheral neuropathy (Da et al. 2016). Cx26 mutants that promote cell death or exert transdominant effects on other connexins in keratinocytes lead to skin diseases and hearing loss, whereas mutants having reduced channel function without aberrant effects on coexpressed connexins cause only hearing loss (Press et al. 2017). When challenged by a field of 0.06 V/nm, the Cx26 hemichannel relaxed toward a novel configuration characterized by a widened pore and an increased bending of the second TMS at the level of the conserved Pro87. A point mutation that inhibited such a transition impeded hemichannel opening in electrophysiology and dye uptake experiments. Thus, the Cx26 hemichannel uses a global degree of freedom to transit between different configuration states, which may be shared among all connexins (Zonta et al. 2018). A group of human mutations within the N-terminal (NT) domain of connexin 26 hemichannels produce aberrant channel activity, which gives rise to deafness and skin disorders, including keratitis-ichthyosis-deafness (KID) syndrome. Structural and functional studies indicate that the NT domain of connexin hemichannels is folded into the pore, where it plays important roles in permeability and gating. The mutation, N14K disrupts cytosolic intersubunit interactions and promotes channel opening (Valdez Capuccino et al. 2018). A missense mutation in the Connexin 26 gene is associated with hereditary autosomal recessive sensorineural deafness (Leshinsky-Silver et al. 2005, Zytsar et al. 2020). Cx26 hemichannels mediate the passage of contents between the cytoplasm and extracellular space. To generate hemichannels, the mutation N176Y was introduced into the second extracellular loop of Cx26. The cryoEM structure of the hexameric hemichannel in lipid bilayer nanodiscs displays an open pore and a 4-helix bundle transmembrane design that is nearly identical to dodecameric GJCs. In contrast to the high resolution of the transmembrane alpha-helices, the extracellular loops are less well resolved. The conformational flexibility of the extracellular loops may be essential to facilitate surveillance of hemichannels in apposed cells to identify compatible Cx isoforms that enable intercellular docking (Khan et al. 2021). A rare variant c.516G>C (p.Trp172Cys) in the GJB2 (connexin 26) gene is associated with nonsyndromic hearing loss (Maslova et al. 2021). Keratitis-ichthyosis-deafness (KID) syndrome is caused by mutations in the GJB2 gene (Asgari et al. 2020). An increase in the partial pressure of carbon dioxide (PCO2) has been shown to cause Cx26 gap junctions to close. Cryo-EM was used to determine the structure of human Cx26 gap junctions under increasing levels of PCO2Brotherton et al. 2022 showed a correlation between the level of PCO2 and the size of the aperture of the pore, governed by the N-terminal helices that line the pore. Thus, CO2 alone is sufficient to cause conformational changes in the protein. Analysis of the conformational states showed that movements at the N-terminus are linked to both subunit rotation and flexing of the transmembrane helices (Brotherton et al. 2022). Cysteine residues in the C-terminal tail of connexin32 regulate its trafficking (Ray and Mehta 2021). The pathogenesis of common Gjb2 mutations are associated with human hereditary deafness (Li et al. 2023). Pan-cancer analysis of the prognostic and immunological role of GJB2 identifies a potential target for survival and immunotherapy (Jia et al. 2023). The keratitis-ichthyosis-deafness (KID) syndrome is a rare genetic disease caused by pathogenic variants in connexin 26 (gene GJB2), which is a transmembrane channel of the epithelia (López-Sundh et al. 2023). Consequences of pathogenic variants of the GJB2 gene (Cx26) localized in different Cx26 domains have been evaluated (Posukh et al. 2023). A pore locus in E1 of Cx26 and Cx30 impacts hemichannel functionality (Sanchez et al. 2024). An Ala/Glu difference in E1 of Cx26 and Cx30 contributes to their differential anionic permeabilities (Kraujaliene et al. 2024). Differential regulation of Cx26 hemichannels and gap junction channels by RhoA GTPase and the actin cytoskeleton has been observed (Jara et al. 2024). GJB2, KCNH6, and KCNN4 are oncogenic, and GJB2 and KCNN4 were upregulated, while KCNH6 was downregulated in high risk group and glioblastoma (GBM) cells. The regulatory network showed that KCNH6 was targeted by more miRNAs and transcription factors and KCNN4 interacted with more drugs (Huang et al. 2024).
Example: Cx26/Cx32 of Homo sapiens Cx26 (P29033) Cx32 (P08034) [Animals]
Substrates: 3',5'-cyclic GMP, 3',5'-cyclic AMP, inositol phosphate, molecule
Proteins: GJB1 (P08034) - Gap junction beta-1 protein - Homo sapiens (Human) - 4 TMS - Cell membrane / Multi-pass membrane protein; GJB2 (P29033) - Gap junction beta-2 protein - Homo sapiens (Human) - 4 TMS - Cell membrane / Multi-pass membrane protein
Structures: 1TXH, 1XIR, 2ZW3, 3IZ1, 3IZ2, 5er7, 5KK9, 5ERA, 5KJ3, 5KJG, 6UVR, 6UVS, 6UVT
OMIM: 145900, 302800, 304040, 121011, 124500, 148210, 148350, 149200, 220290, 601544, 602540
PMIDs: 2875078, 14702039, 15489334, 2460334, 15383278, 9888385, 8266101, 8162049, 8004109, 7833935, 7477983, 8737658, 8698335, 8829637, 8807343, 8889588, 8956046, 8733054, 8628473, 9018031, 9099841, 9187667, 9272161, 8990008, 9401007, 9361298, 10732813, 9856562, 10873293, 9452025, 9452099, 9633821, 9469569, 9818870, 10586284, 10220155, 10071100, 10234007, 11140841, 11030070, 10894999, 10737979, 10923043, 10938190, 11571214, 11180613, 11438991, 11562788, 11437164, 11723288, 11835375, 12325071, 12402337, 12185164, 12460545, 12536289, 12207932, 11891346, 12707076, 12477701, 12497641, 14627639, 15241803, 15852376, 15468313, 15947997, 1324944, 11439000, 14722929, 15666300, 15057823, 15994881, 9139825, 9422505, 9328482, 9336442, 9529365, 9856479, 9600457, 9620796, 9471561, 10369869, 10607953, 10757647, 10830906, 10633135, 10807696, 11313763, 11912510, 12239718, 12072059, 12121355, 12372058, 12548749, 12752120, 12786758, 12560944, 12668604, 12746422, 15482471, 15952212, 15996214, 15592461, 17935238, 17660464, 17993581, 19283857, 19416251, 19384972
Pfam: PF00029, PF10582

1.A.24.1.4  Connexin 35 hemichannels (activated by depolarization; deactivated by hyperpolarization; expressed in retina and brain (Valiunas et al., 2004).AnimalsConnexin 35 of Danio rerio (Zebrafish) (Q8JFD6)
Substrates: molecule
Protein: gjd2b (Q8JFD6) - Gap junction protein - Danio rerio (Zebrafish) (Brachydanio rerio) - 4 TMS - Membrane / Multi-pass membrane protein
Pfam: PF00029, PF10582

1.A.24.1.5  Heteromeric (or homomeric) Connexin46/Connexin50 junction (Cx46/Cx50; Cnx46/Cnx50; GJA8/GJA3) protein. Mutations in CX46 or Cx50 cause cataracts, a cause of visual impairment and blindness (Derosa et al., 2007; Wang and Zhu 2012; Ye et al. 2019), and mutations in Cx46 can cause breast cancer (Grek et al. 2016). Cx43 and Cx46 regulate each other's expression and turnover in a reciprocal manner in addition to their conventional roles as gap junction proteins in lens cells (Banerjee et al., 2011). The N-terminal half of connexin 46 appears to contain the core elements of the pore and voltage gates (Kronengold et al. 2012). In Cx46, neutralization of negative charges or addition of positive charge in the Cx26 equivalent region reduced the slow gate voltage dependence. In Cx50 the addition of a glutamate in the same region decreased the voltage dependence, and the neutralization of a negative charge increased it. Thus, the charges at the end of TMS1 are part of the slow gate voltage sensor in Cxs. The fact that Cx42, which has no charge in this region, still presents voltage dependent slow gating, suggests that charges still unidentified also contribute to the slow gate voltage sensitivity (Pinto et al. 2016). Cx43 is regulated by phosphorylation of Ser-373 (Puebla et al. 2016). A connexin50 mutation in the heterozygous state affects the lipid profile and the oxidative stress parameters in a spontaneously hypertensive rat strain (Šeda et al. 2016). Mutations in Cx50 (N220D and V44M) are responsible for congenital cataracts (Kuo et al. 2017; Zhang et al. 2018) Mutations its gene cause defects in early eye development (Ceroni et al. 2019). Cx50 is important for eye lens transparency, and calmoduin and Ca2+ cooperate in the gating control of Cx50 hemichannels (Zhang et al. 2006). Cx46 hemichannels are modulated by nitric oxide, and the fourth TMS cysteine may be involved in cataract formation (Retamal et al. 2019). Gap19 is a Cx43 hemichannel inhibitor that acts as a gating modifier that decreases main state opening while increasing substate gating (Lissoni et al. 2020). Cx46, almost exclusively expressed in the eye lens, is upregulated in human breast cancer, and correlates with tumor growth (Acuña et al. 2020). EphA2 is required for normal Cx50 localization to the cell membrane, and conductance of lens fiber cells requires normal Eph-ephrin signaling and water channel (Aqp0) localization (Cheng et al. 2021). The Gja8 (Cx50) mutation gives rise to a cataract rat model (Shen et al. 2023). The V219F mutation in Gja8, induced semi-dominant nuclear cataracts. The p.V219F mutation altered Cx50 distribution, inhibited lens epithelial cell proliferation, migration, and adhesion, and disrupted fiber cell differentiation. As a consequence, the nuclear cataract and small lens formed (Shen et al. 2023). León-Fuentes et al. 2023 have reviewed the relationship between Cx46, its role in forming hemichannels and gap junctions, and its connection with cancer and cancer stem cells. Bioelectrical signal propagation involving Cx46 within the developing neuromuscular system is required for appropriate myofiber organization, and disruption leads to defects in behavior (Lukowicz-Bedford et al. 2023).
Example: Cx46/Cx50 of Homo sapiens: Cx46 (Q9Y6H8) Cx50 (P48165) [Animals]
Proteins: GJA8 (P48165) - Gap junction alpha-8 protein - Homo sapiens (Human) - 4 TMS - Cell membrane / Multi-pass membrane protein; GJA3 (Q9Y6H8) - Gap junction alpha-3 protein - Homo sapiens (Human) - 4 TMS - Cell membrane / Multi-pass membrane protein
OMIM: 121015, 601885, 116150, 116200, 600897
PMIDs: 10205266, 15057823, 15489334, 10746562, 14627959, 15286166, 15208569, 16234473, 16971895, 7796604, 8549164, 16710414, 9497259, 10480374, 11846744, 14627691, 16604058
Pfam: PF00029, PF10582, PF03509

1.A.24.1.6  Connexin37 (Cx37). The N-terminus contains an α-helix that is required for channel function (Kyle et al., 2009).
Example: Connexin37 of Homo sapiens (P35212) [Animals]
Substrates: molecule
Protein: GJA4 (P35212) - Gap junction alpha-4 protein - Homo sapiens (Human) - 4 TMS - Cell membrane / Multi-pass membrane protein
OMIM: 121012
PMIDs: 7680674, 14702039, 16710414, 15489334, 8761439, 10447790, 10728596
Pfam: PF00029, PF10582

1.A.24.1.7  Connexin 30 complex (connexin30.2/connexin31.3 (CX30.2/CX31.3)). Also called connexinΥ3/GJC3/GJε1; 279 aas, encoded by the GJB6 (13q12) gene (Cascella et al. 2016)). ATP is released from cells that stably expressed CX30.2 in a medium with low calcium, suggesting a hemichannel-based function. Liang et al. (2011) suggested that it shares functional properties with pannexin hemichannels rather than gap junction channels. Defects cause nonsyndromic hypoacusia (hearing loss) due to partial loss of channel activity (Su et al. 2012; Su et al. 2013; Cascella et al. 2016). Cx30, but not Cx43, hemichannels close upon protein kinase C activation, showing that connexin hemichannels display not only isoform-specific permeability profiles but also isoform-specific regulation by PKC (Alstrom et al. 2015). The W77S mutant has a dominant negative effect on the formation and function of the gap junction and is probably responsible for hearing loss (Wong et al. 2017). Mutations in Cs30 rescue hearing and reveal roles for gap junctions in cochlear amplification (Lukashkina et al. 2017). The cryo-EM structure of the human Cx31.3/GJC3 connexin hemichannel has been solved (Lee et al. 2020). Cx31.3)/GJC3 hemichannels in the presence and absence of calcium ions and with a hearing-loss mutation R15G were solved at 2.3-, 2.5- and 2.6-Å resolutions, respectively. Compared with available structures of GJICh in the open conformation, the Cx31.3 hemichannel shows substantial structural changes of highly conserved regions in the connexin family, including opening of calcium ion-binding tunnels, reorganization of salt-bridge networks, exposure of lipid-binding sites, and collocation of amino-terminal helices at the cytoplasmic entrance. The hemichannel has a pore with a diameter of ~8 Å and selectively transports chloride ions (Lee et al. 2020). A pore locus in E1 of Cx26 and Cx30 impacts hemichannel functionality (Sanchez et al. 2024). An Ala/Glu difference in E1 of Cx26 and Cx30 contributes to their differential anionic permeabilities (Kraujaliene et al. 2024). Hearing loss and ectodermal anomalies are associated with a recurrent missense variation in the GJB6 gene (Elmakhzen et al. 2025).
Example: Cx30.2 of Homo sapiens (Q8NFK1) [Animals]
Substrates: ATP, molecule
Protein: GJC3 (Q8NFK1) - Gap junction gamma-3 protein - Homo sapiens (Human) - 4 TMS - Cell membrane / Multi-pass membrane protein
Structures: 6L3T, 6L3U, 6L3V
PMIDs: 12151525, 12690205, 15489334, 12881038
Pfam: PF00029, PF10582

1.A.24.1.8  Connexin40 (Cx40; Gap Junction Protein δ4; GJδ4) of 370 aas and 4 TMSs (Kopanic et al. 2015). A phosphorylatable PDZ-domain-binding motif (PDZbm) at the C-terminus of Cx40 is critical for its trafficking and the ability to form functional GJCs, and it is relevant to pulmonary arterial hypertension (PAH) (Wei, L, personal communication). Additionally:
Example: Cx40 of Homo sapiens [• (1) Conserved interaction clusters: Comparative sequence analysis across connexins identified four conserved residue clusters that underlie distinct functional processes, including subunit stability, gating, hemichannel assembly, and full gap junction channel (GJC) formation. (2) Dynamic behavior of clusters: Molecular dynamics (MD) simulations revealed region- and cluster-specific flexibility patterns. Rigid clusters act as structural scaffolds, while flexible regions correspond to functional gating and assembly interfaces. (3) MD system development: A new 12-subunit, double-bilayer MD platform for connexin GJCs was established, enabling physiologically realistic simulations of intercellular channels and setting the stage for future drug discovery and mechanistic studies (Shirley Xie, pesonal communication)., Animals]
Substrates: molecule
Protein: GJD4 (Q96KN9) - Gap junction delta-4 protein - Homo sapiens (Human) - 4 TMS - Cell membrane / Multi-pass membrane protein

1.A.24.1.9  Gap junction epsilon-1 protein, Gjf1 of 205 aas and 4 TMSs. Mutations result in variable small eyes and affect lens development (Puk et al. 2008).
Example: Gjf1 of Mus musculus
Substrates: molecule
Protein: Gje1 (q9cx92) - Mus musculus

1.A.24.1.10  Connexin31, Cx31 of 270 aas and 4 TMSs. Also called the gap junction β-3 protein. Mutation Thr202Asn in TMS4 gives rise to erythrokeratodermia (Sugiura et al. 2015).
Example: Cx31 of Homo sapiens
Substrates: molecule
Protein: GJB3 (O75712) - Gap junction beta-3 protein - Homo sapiens (Human) - 4 TMS - Cell membrane / Multi-pass membrane protein

1.A.24.1.11  Gap junction α-1 protein, GJα-1, Cx43, shf, sof, of 281 aas and 4 TMSs. Can function both as a gap junction and a hemichannel and plays critical diverse roles in zebrafish bone growth (Misu et al. 2016). Cellular communication network factor 2 (ccn2a) acts downstream of Cx43 to influence joint formation during zebrafish fin regeneration (Hyland and Iovine 2025).
Example: Cx43 of Danio rerio (Zebrafish) (Brachydanio rerio)
Substrates: molecule
Protein: gja1 (O57474) - Gap junction alpha-1 protein - Danio rerio (Zebrafish) (Brachydanio rerio) - 4 TMS - Cell membrane / Multi-pass membrane protein

1.A.24.1.12  Connexin 29 (Cx29, Gjc3, Gje1) of 269 aas and 4 TMSs. The Cx29E269D mutant has a dominant negative effect on the formation and function of gap junctions, explaining the role Cx29 in the development of hearing loss (Hong et al. 2010). Direct axon-to-myelin linkage by abundant KV1 (TC# 1.A.1.2.10 and 12)/Cx29 channel interactions in rodent axons supports the idea of an electrically active role for myelin in increasing both the saltatory conduction velocity and the maximal propagation frequency in mammalian myelinated axons (Rash et al. 2016).
Example: Cx29 of Mus musculus
Substrates: molecule
Protein: Gjc3 (Q921C1) - Gap junction gamma-3 protein - Mus musculus (Mouse) - 4 TMS - Cell membrane / Multi-pass membrane protein

1.A.24.1.13  Connexin36, connexin delta2, Cxδ2, GJD2, Cx36 of 321 aas and 4 TMSs. In the developing fetal kidney, cytoplasmic expression of Cx36 is localized to nephrons in different developmental stages, glomerular vessels and collecting ducts. Cx43 is localized to the endothelium of glomerular and peritubular vessels, as well as to the epithelium of the proximal tubules (Ráduly et al. 2019). A reciprocal relationship between Cx36 and seizure-associated neuronal hyperactivityhas been obseerved; thus, Cx36 deficiency contributes to region-specific susceptibility to neuronal hyperactivity, while neuronal hyperactivity-induced downregulation of Cx36 may increase the risk of future epileptic events (Brunal et al. 2020). Cx36 is responsible for signal transmission in electrical synapses by forming interneuronal gap junctions. Lee et al. 2023 determined cryo-electron microscopy structures of Cx36 GJC at 2.2-3.6 Å resolutions, revealing a dynamic equilibrium between its closed and open states. In the closed state, channel pores are obstructed by lipids, while N-terminal TMSs are excluded from the pore. In the open state with pore-lining N-terminal TMSs, the pore is more acidic than those in Cx26 and Cx46/50 GJCs, explaining its strong cation selectivity. The conformational change during channel opening also includes the alpha-to-pi-helix transition of the first transmembrane helix, which weakens the protomer-protomer interaction (Lee et al. 2023). Cx36 forms gap junction (GJ) channels that constitute the majority of electrical synapses in mammalian CNS and enable direct signaling between pancreatic beta cells (Gudaitis et al. 2025). It gates in response to the transjunctional voltage, Vj. Among the 21 human Cx isoforms, intracellular Mg2+ robustly modulates Cx36 GJs, affecting the magnitude of coupling as well as sensitivity to Vj. Charge substitutions E3Q, E8Q, A13K, and H18K in NT of Cx36 modified sensitivity to Mg2+. These same charge substitutions also alter Vj dependence (Gudaitis et al. 2025).
Example: Cx36 of Homo sapiens
Substrates: molecule
Protein: GJD2 (Q9UKL4) - Gap junction delta-2 protein - Homo sapiens (Human) - 4 TMS - Cell membrane / Multi-pass membrane protein
Structures: 2N6A

1.A.24.1.14  Gap junction protein B4, GJB4, or Cx30.3 of 266 aas and 4 TMSs. Small molecules and ions diffuse from one cell to a neighboring cell via the central pore in these dodecameric channels. Mutation can cause a familial form of hypertrophic cardiomyopathy (HCM) and therefore could be a target for the treatment of cardiac hypertrophy and dysfunction (Okamoto et al. 2020). Cx30 and Cx26 hemichannels display similar permeabilities to ATP, but Cx26 gap junctions are six times more permeable than their hemichannels and four times more permeable than Cx30 gap junctions (Xu and Nicholson 2023).
Example: GJB4 of Homo sapiens
Substrates: ion, organic molecule, signalling molecule
Protein: GJB4 (Q9NTQ9) - Gap junction beta-4 protein - Homo sapiens (Human) - 4 TMS - Cell membrane / Multi-pass membrane protein

1.A.24.1.15  Gap junction protein alpha 5, GJA5 or CxA5, of 358 aas and 4 TMSs. One gap junction consists of a cluster of closely packed pairs of transmembrane channels, the connexons, through which materials of low MW diffuse from one cell to a neighboring cell. GAJ5 is enriched for the function of ion transmembrane transport regulation and is a key atrial fibrillation (AF)-valvular heart disease (VHD) protein (Zhao et al. 2021).
Protein: GJA5 (P36382) - Gap junction alpha-5 protein - Homo sapiens (Human) - 4 TMS - Cell membrane / Multi-pass membrane protein

1.A.24.1.16  Connexin-43, Cx43, or Gap Junction α-1 protein, GJA1, of 382 aas and 4 TMSs in a 2 + 2 TMS arrangement. Extracellular vesicles enriched in connexin 43 promote a senescent phenotype in bone and synovial cells, contributing to osteoarthritis progression (Varela-Eirín et al. 2022). It is 98% identical to the rat ortholog (TC# 1.A.24.1.1). Cx43 expression is highly sensitive to oxidative distress, leading to reduced expression (Wahl et al. 2022). This effect can be efficiently prevented by the glutathione peroxidase mimetic ebselen. Cx43 expression is tightly regulated by miR-1, which is activated by tachypacing-induced oxidative distress. In light of the high arrhythmogenic potential of altered Cx43 expression, miR-1 may be a target for pharmacological interventions to prevent the maladaptive remodeling processes during chronic distress in the heart (Wahl et al. 2022). Cx43 hemichannels can reversibly transport NAD+ and cyclic ADP-ribose, the latter which acts on cytoplasmic ryanodine receptors (RyRs) (Astigiano et al. 2022). Connexin 43 hemichannels regulate mitochondrial ATP generation, mobilization, and mitochondrial homeostasis against oxidative stress (Zhang et al. 2022). Cx43 and Cx32 catalyze ATP release from cells (Tovar et al. 2023). Jiang et al. 2023 have summarized the association between Cx43 and neuroinflammation, the cornerstones linking inflammation and depression, and Cx43 abnormalities in depression. The orally delivered Connexin43 hemichannel blocker, tonabersat, inhibits vascular breakdown and inflammasome activation in a mouse model of diabetic retinopathy suggesting that tonabersat may be a safe and effective treatment for DR (Mugisho et al. 2023). Conformational changes in the human Cx43/GJA1 gap junction channel have been visualized using cryo-EM (Lee et al. 2023). Simvastatin is an adjuvant in doxorubicin anticancer therapy. Its antioxidant and antiapoptotic activityies showed that Simvastatin interferes with expression and cellular localization of Cx43 that is widely involved in cardioprotection (Pecoraro et al. 2023). CX43 down-regulation promotes cell aggressiveness and 5-fluorouracil-resistance by attenuating cell stiffness in colorectal carcinoma (Han et al. 2023). The structure of a human Cx43 GJC has been solved by cryo-EM and single particle analysis at 2.26 Å resolution. The pore region of Cx43 GJC features several lipid-like densities per Cx43 monomer, located close to a putative lateral access site at the monomer boundary. A previously undescribed conformation on the cytosolic side of the pore, formed by the N-terminal domain and the transmembrane helix 2 of Cx43 are stabilized by a small molecule. Structures of the Cx43 GJC and hemichannels (HCs) in nanodiscs reveal a similar gate arrangement (Qi et al. 2023). Opening of Cx43-formed hemichannels mediates the Ca2+ signaling associated with endothelial cell migration (Espinoza and Figueroa 2023). The roles of Cx43 in disease development from the perspective of subcellular localization have been summarized (Xiong et al. 2023). Opening of Cx43-formed hemichannels mediates the Ca2+ signaling associated with endothelial cell migration (Espinoza and Figueroa 2023). Targeting Cx43 reduces the severity of pressure ulcer progression (Kwek et al. 2023). Multiple sclerosis (MS) is a neurodegenerative disease marked by chronic neuroinflammation thought to be mediated by the inflammasome pathway. Connexin 43 (Cx43) hemichannels contribute to the activation of the inflammasome through the release of adenosine triphosphate (ATP) inflammasome activation signals. Tonabersat significantly reduces disease progression in an experimental mouse model of multiple sclerosis (Kwakowsky et al. 2023). The E3 ubiquitin ligase ITCH negatively regulates intercellular communication via gap junctions by targeting connexin43 for lysosomal degradation (Totland et al. 2024). Cx43 hemichannels and panx1 channels contribute to ethanol-induced astrocyte dysfunction and damage (Gómez et al. 2024). Differential regulation of Cx43 hemichannels and gap junction channels by RhoA GTPase and the actin cytoskeleton has been observed (Jara et al. 2024). Connexin 43 mediated gap junction communication regulates bone metabolism in glucocorticoid-induced osteonecrosis of the femoral head (Gao et al. 2025). Connexin 43 inhibitors reduce cell viability in glioblastoma and astrocyte co-culture systems (Genc et al. 2025).
Example: Cx43 of Homo sapiens
Substrates: estrone 3-sulfate, ATP, NAD(+)
Protein: GJA1 (P17302) - Gap junction alpha-1 protein - Homo sapiens (Human) - 4 TMS - Cell membrane / Multi-pass membrane protein

1.A.24.1.17  Gap Junction protein GJD3 (GJA11; GJC1) of 294 aas and 4 TMSs. A rare haplotype of the GJD3 gene segregating in familial Meniere's disease interferes with connexin assembly (Escalera-Balsera et al. 2025).
Example: GJD3 of Homo sapiens
Substrates: ion
Protein: GJD3 (Q8N144) - Gap junction delta-3 protein - Homo sapiens (Human) - 4 TMS - Cell membrane / Multi-pass membrane protein

1.A.24.2.1  Connexin 47 gap junction (catalyzes intercellular diffusion of neurobiotin, Lucifer yellow and 4',6-diamidino-2-phenylindole; expressed in brain and spinal cord neurons) (Teubner et al., 2001). Possesses sequences between TMSs 2 and 3 and following TMS 4 that differ from these regions in most other connexins. Mutations in the encoding gene can give rise to Pelizaeus-Merzbacher-like disease (Ji et al. 2023).
Example: Connexin 47 of Mus musculus (Q8BQU6) [Animals]
Protein: Gjc2 (Q8BQU6) - Gap junction gamma-2 protein - Mus musculus (Mouse) - 4 TMS - Cell membrane / Multi-pass membrane protein
PMIDs: 11160382, 16141072, 15676282, 12805295, 12843301, 15183511, 16452087
Pfam: PF00029, PF10582

1.A.24.2.2  Invertebrate cordate Connexin 47 (White et al., 2004).
Example: Connexin 47 of Halocynthia pyriformis (Q6U1M0) [Tunicates]
Substrates: molecule
Protein: Q6U1M0 - Gap junction protein - Halocynthia pyriformis (sea peach) - 4 TMS - Membrane / Multi-pass membrane protein
PMIDs: 15527759
Pfam: PF00029, PF10582

1.A.24.2.3  Inverebrate cordate Connexin (Hervé et al., 2005).
Example: Connexin of Oikopleura dioica (E4YIP4) [Tunicates]
Substrates: molecule
Protein: E4YIP4 - Gap junction protein - Oikopleura dioica (Tunicate) - 4 TMS - Membrane / Multi-pass membrane protein
PMIDs: 21097902
Pfam: PF00029, PF10582

1.A.24.2.4  Connexin45 (Cx45; Cx-45; Gap Junction protein γ1; GJγ1; Gjc1; Gja7; CxG1) of 396 aas and 4 TMSs (Kopanic et al. 2015).
Example: Cx45 of Homo sapiens [Animals]
Substrates: molecule
Protein: GJC1 (P36383) - Gap junction gamma-1 protein - Homo sapiens (Human) - 4 TMS - Cell membrane / Multi-pass membrane protein
Structures: 3SHW